MNXR205261: reaction in the MetaNetX namespace

Reaction: 20-CoA-20-oxo-leukotriene B4 (MNXM734695) [side 1] = 20-CoA-20-oxo-leukotriene B4 (MNXM734695) [side 2]
Mass and charge balanced. Transport between compartments.
Compounds:
- 20-CoA-20-oxo-leukotriene B4 (MNXM734695; biggM:CE6182), C41H59N7O21P3S, charge -5, SMILES CC(C)(COP(=O)([O-])OP(=O)([O-])OC[C@H]1O[C@@H](N2C=NC3=C(N)N=CN=C32)[C@@H](O)[C@H]1OP(=O)([O-])[O-])C(O)C(=O)NCCC(=O)NCCSC(=O)CCCC/C=C\C[C@H](O)C=C/C=C/C=C\[C@H](O)CCCC(=O)[O-]

The same reaction in each source database:
- VMH HMR_1252: 20-CoA-20-oxo-leukotriene B4 [cytosol] => 20-CoA-20-oxo-leukotriene B4 [endoplasmic reticulum]
